Ortholog: ethylene-insensitive protein 3
KEGG ortholog K14514
Symbol: EIN3

[Pathways]
  MAPK signaling pathway - plant (map04016)
  Plant hormone signal transduction (map04075)

[Functional classification]
  KEGG Orthology (KO) > Brite Hierarchies > Protein families: genetic information processing > Transcription factors
  Transcription factors > Eukaryotic type > Other transcription factors > Others

[Genes in model organisms]
  Arabidopsis thaliana (thale cress): EIL3, EIL1, EIN3, AT5G10120, EIL2, AT5G65100
  Oryza sativa japonica (Japanese rice): EIL1, 107278750, 4329746, 4344331, 4345992, 4347439

[References]
  Solano R et al. Nuclear events in ethylene signaling: a transcriptional cascade mediated by ETHYLENE-INSENSITIVE3 and ETHYLENE-RESPONSE-FACTOR1. Genes Dev 12:3703-14 (1998) PMID:9851977
